Compound: Rutinose
KEGG compound C08247

Properties:
Formula: C12H22O10
Exact mass: 326.1213
Mol weight: 326.30

Reactions:
Hesperidin + H2O <=> Hesperetin + Rutinose (R09534, EC 3.2.1.168)

Classification:
Compounds with biological roles > Carbohydrates > Oligosaccharides > Disaccharides

Cross-references:
CAS: 90-74-4
PubChem: 10446
ChEBI: 27522
KNApSAcK: C00001147
J-GLOBAL: J278.890J
